A compound

[Properties]
* Formula: C11H19NO9
* Exact mass: 309.1060
* Mol weight: 309.27

[Reactions]
* CTP + this compound <=> Diphosphate + CMP-N-acetylneuraminate (R01117, EC 2.7.7.43)
* this compound + 2 Ferrocytochrome b5 + Oxygen + 2 H+ <=> N-Glycoloyl-neuraminate + 2 Ferricytochrome b5 + H2O (R01803, EC 1.14.18.2)
* this compound + Orthophosphate <=> N-Acetyl-D-mannosamine + Phosphoenolpyruvate + H2O (R01804, EC 2.5.1.56)
* N-Acetylneuraminate 9-phosphate + H2O <=> this compound + Orthophosphate (R01805, EC 3.1.3.29)
* Acetyl-CoA + this compound <=> CoA + N-Acetyl-4-O-acetylneuraminate (R01806, EC 2.3.1.44)
* N-Acetyl-O-acetylneuraminate + H2O <=> this compound + Acetate (R01810, EC 3.1.1.53)
* this compound <=> N-Acetyl-D-mannosamine + Pyruvate (R01811, EC 4.1.3.3)
* Lactosylceramide + this compound <=> GM3 + H2O (R03491, EC 3.2.1.18)
* Galactosylceramide + this compound <=> GM4 + H2O (R04018, EC 3.2.1.18)
* N-Acetyl-D-galactosaminyl-(N-acetylneuraminyl)-D-galactosyl-D-glucosylceramide + H2O <=> GA2 + this compound (R04634, EC 3.2.1.18)
* D-Galactosyl-N-acetyl-D-galactosaminyl-(N-acetylneuraminyl)-D-galactosyl-D-glucosylceramide + this compound <=> N-Acetylneuraminyl-D-galactosyl-N-acetyl-D-galactosaminyl-(N-acetylneuraminyl)-D-galactosyl-D-glucosylceramide + H2O (R04650, EC 3.2.1.18)
* GT1b + this compound <=> GQ1 + H2O (R05115, EC 3.2.1.18)
* GT1b + H2O <=> GD1b + this compound (R05117, EC 3.2.1.18)
* GT1b + this compound <=> GQ1b + H2O (R05996, EC 3.2.1.18)
* GT1b + H2O <=> GD1b + this compound (R05998, EC 3.2.1.18)
* Lactosylceramide + this compound <=> GM3 + H2O (R05999, EC 3.2.1.18)
* GM2 + H2O <=> GA2 + this compound (R06012, EC 3.2.1.18)
* Galactosylceramide + this compound <=> GM4 + H2O (R06147, EC 3.2.1.18)
* GM1 + this compound <=> GD1a + H2O (R06253, EC 3.2.1.18)
* N-Acetyl-4-O-acetylneuraminate + H2O <=> this compound + Acetate (R08600, EC 3.1.1.53)
* N-Acetyl-9-O-acetylneuraminate + H2O <=> this compound + Acetate (R08601, EC 3.1.1.53)
* S-Adenosyl-L-methionine + this compound <=> S-Adenosyl-L-homocysteine + N-Acetyl-8-O-methyl-neuraminate (R13501, EC 2.1.1.402)

[Pathways]
* O-Antigen nucleotide sugar biosynthesis (map00541)
* Metabolic pathways (map01100)
* Biosynthesis of nucleotide sugars (map01250)

[Modules]
* CMP-Neu5Ac biosynthesis, bacteria, UDP-GlcNAc => CMP-Neu5Ac (M00922)
* CMP-Neu5Ac/Neu5Gc biosynthesis, animals, UDP-GlcNAc => CMP-Neu5Ac => CMP-Neu5Gc (M00955)

[Networks]
* Lysosome (nt06551)

[Classification]
* Compounds with biological roles > Carbohydrates > Monosaccharides > Amino sugars
* Nucleotide sugars [br08020.html] > Monosaccharides vs nucleotides

This compound is N-Acetylneuraminate.
KEGG compound C00270
Also called: N-Acetylneuraminic acid; 5-Acetamido-3,5-dideoxy-D-glycero-D-galacto-2-nonulosonic acid; Neu5Ac

[Comment]
* Aceneuramate (open-chain)
* N-Acetyl-alpha-neuraminate
* N-Acetyl-beta-neuraminate
* Same as: D11016

[Cross-references]
* CAS: 131-48-6
* PubChem: 3568
* ChEBI: 17012
* KNApSAcK: C00019584
* PDB-CCD: SIA[PDBj] SLB[PDBj]
* J-GLOBAL: J10.009I
